Pathway: urea degradation
Organism: Staphylococcus aureus (strain Newman)

Class: Nitrogen metabolism

Sub-pathway: CO(2) and NH(3) from urea (urease route)
Step 1 of 1: Urease subunit gamma, gene ureA (NWMN_2188), UniProt A6QJC8, EC 3.5.1.5
  urea + 2 H2O + H(+) = hydrogencarbonate + 2 NH4(+) [RHEA:20557]
  Location: Cytoplasm
  Evidence for the pathway: by sequence model
Step 1 of 1: Urease subunit beta, gene ureB (NWMN_2189), UniProt A6QJC9, EC 3.5.1.5
  urea + 2 H2O + H(+) = hydrogencarbonate + 2 NH4(+) [RHEA:20557]
  Location: Cytoplasm
  Evidence for the pathway: by sequence model
Step 1 of 1: Urease subunit alpha, gene ureC (NWMN_2190), UniProt A6QJD0, EC 3.5.1.5
  urea + 2 H2O + H(+) = hydrogencarbonate + 2 NH4(+) [RHEA:20557]
  Cofactors: Ni cation
  Location: Cytoplasm
  Evidence for the pathway: by sequence model
